Pathway: Macrophage: Metabolic switch
Organism: Homo sapiens
SIGNOR pathway: SIGNOR-MacroMS

Macrophage polarization strongly depends on their metabolism of arginine. M1 macrophages express the enzyme nitric oxide synthase, which metabolizes arginine to nitric oxide and citrulline. M2 macrophages express the enzyme arginase, which limits the arginine availability for nitric oxide synthase and catalizes the production of proline and polyamines (spermine, spermidine and putrescine).

Causal relations, from stimulus to outcome:
1. L-arginine (chemical) up-regulates ARG1 (indirect).
  Evidence (PMID 25386178; macrophage, skeletal muscle): In mammalian cells, arginine can be catabolized by four classes of enzymes (Figure (Figure1):1): NOS, arginase, arginine decarboxylase (ADC), and arginine:glycine amidinotransferase (AGAT)
2. L-arginine (chemical) up-regulates NOS2 (indirect).
  Evidence (PMID 25386178; macrophage, skeletal muscle): In mammalian cells, arginine can be catabolized by four classes of enzymes (Figure (Figure1):1): NOS, arginase, arginine decarboxylase (ADC), and arginine:glycine amidinotransferase (AGAT)
3. STAT6 (Signal transducer and activator of transcription 6) up-regulates M2_polarization (phenotype) (indirect).
  Evidence (PMID 22025054; Homo sapiens): IL-4R signals through a JAKSTAT6 pathway, and many of the genes associated with mouse M2 macrophages are regulated by STAT6, including arginase 1 (Arg1), macrophage mannose receptor 1 (Mrc1; also known as Cd206), resistin-like-? (Retnla; also known as Fizz1) and chitinase 3-like 3 (Chi3l3; also known as Ym1).
4. STAT6 up-regulates ARG1 (indirect).
  Evidence (PMID 25386178; macrophage, skeletal muscle): Cytokines like IL-4 or IL-13 lead to STAT6 phosphorylation with consecutive arginase expression and varying further aspects of M2 polarization (mannose receptor, Ym1, Fizz1)
5. ARG1 (Arginase-1) up-regulates the quantity of L-ornithine (small molecule) by chemical modification.
  Evidence (PMID 14617280; Homo sapiens): Arginase generates ornithine, an aminoacid that can be further metabolized to proline via ornithine aminotransferase and to polyamines via ornithine decarboxylase (ODC)
6. NOS2 (Nitric oxide synthase, inducible) up-regulates nitric oxide (small molecule) (indirect).
  Evidence (PMID 7537672; Homo sapiens): Activation with lipopolysaccharide induces macrophages to produce the enzymes arginase and nitric oxide (NO) synthase. Both enzymes use as a substrate the ammino acid L-arginine, which can be either hydrolyzed by arginase to urea and ornithine or oxidized by NO synthase to NO and citrulline
7. L-ornithine (small molecule) up-regulates the activity of M2_polarization (phenotype) (indirect).
  Evidence (PMID 25386178): In general, M2 type macrophages act as anti-inflammatory cells via diversion of arginine away from NOS or via the synthesis of downstream products derived from the ornithine that is generated via arginase
  Evidence (PMID 24669294): While investigating the factors that regulate macrophage arginine metabolism, Mills and colleagues found that macrophages activated in mouse strains with Th1 and Th2 backgrounds differed qualitatively in their ability to respond to the classic stimuli IFN-γ or lipopolysaccharide (LPS) or both and defined an important metabolic difference in the pathway: M1 macrophages made the toxic nitric oxide (NO), whereas M2 macrophages made the trophic polyamines
8. nitric oxide (small molecule) up-regulates M1_polarization (phenotype) (indirect).
  Evidence (PMID 24669294): While investigating the factors that regulate macrophage arginine metabolism, Mills and colleagues found that macrophages activated in mouse strains with Th1 and Th2 backgrounds differed qualitatively in their ability to respond to the classic stimuli IFN-γ or lipopolysaccharide (LPS) or both and defined an important metabolic difference in the pathway: M1 macrophages made the toxic nitric oxide (NO), whereas M2 macrophages made the trophic polyamines

Genes: ARG1, NOS2, STAT6